Caption: Unfortunately, the reported synthesis of 4 was extremely inefficient, thus creating a major obstacle to developing a comprehensive structure–activity relationship (SAR) for this series. Indeed, the most problematic step was the stereorandom glycosylation reaction, which resulted in an inseparable 1:1 mixture of α-(trans) and β-(cis)diastereomers (, Pathway A). This was not surprising since the presumed intermediate, carbocation 7, would not be expected to exhibit any facial selectivity. Since it had been established that only the β-isomers of nucleoside analogs could act as NRTIs, the Liotta group set out to develop a general, β-selective glycosylation strategy that could be useful for 3′-heteronucleosides and perhaps could be extended to the syntheses of all 2′-deoxynucleoside analogs.
Paper: Discovery and Development of the Anti-Human Immunodeficiency Virus Drug, Emtricitabine (Emtriva, FTC). Dennis C. Liotta, et al. Acc Chem Res. ;49(10):2091-2098. PMC5777139, SF1
Pathway figure: Unfortunately, the reported synthesis of 4 was extremely inefficient, thus creating a major obstacle to developing a comprehensive structure–activity relationship (SAR) for this series
